Organism: Homo sapiens

Regulation collected from pathway and interaction resources:
TP53 (Cellular tumor antigen p53) acts on [this gene product] [ACSN, SPIKE; PMID 20378837, 16584535]
CASK (Peripheral plasma membrane protein CASK) acts on [this gene product] [HPRD, PhosphoPoint; PMID 16637659]
SNTA1 (Alpha-1-syntrophin) acts on [this gene product] [HPRD, PDZBase; PMID 11163757]
TAX1BP3 (Tax1-binding protein 3) acts on [this gene product] [HPRD, PDZBase; PMID 11163757]
TP53 (Cellular tumor antigen p53) induces transcription of [this gene product] [ExTRI, GEREDB, SIGNOR; PMID 20351271, 20378837, 22307140, 24330717]
CEBPA (CCAAT/enhancer-binding protein alpha) induces transcription of [this gene product] [PAZAR, TFactS, DoRothEA confidence A; PMID 12444921]
GATA3 (Trans-acting T-cell-specific transcription factor GATA-3) induces transcription of [this gene product] [SIGNOR; PMID 31577957]
Binding partners, no direction known: HIP1 [HINT, HuRI, IntAct; PMID 33961781, 32296183]; MYC [KEGG]

Intercellular roles and location: intracellular

Target: GLS2
Identifier: Q9UI32
Protein name: Glutaminase liver isoform, mitochondrial